Metyrapone
Ovis aries, Comparative Toxicogenomics Database, MeSH D008797

Metyrapone results in increased expression of mRNA:
- CYP11A1, CYP17A1, HSD11B2 (PMID 15265784)

Metyrapone results in increased expression of protein:
- POMC, STAR (PMID 15265784)

Metyrapone results in decreased expression of mRNA:
- STAR (PMID 15265784)
